silver acetate
Mus musculus, Comparative Toxicogenomics Database, MeSH C103100

Silver acetate analog results in increased transport of protein:
- Atp7b (PMID 20005242)

Interactions in context:
- ATP7B protein results in decreased susceptibility to silver acetate analog (PMID 20005242)
